MNXR111546: R07963

Reaction: NADH + H(+) + O2 + theobromine = formaldehyde + 3-methylxanthine + NAD(+) + H2O
Mass and charge balanced.
EC numbers: 1.13.12.-

The same reaction in each source database:
- KEGG R07963: Theobromine + NADH + H+ + Oxygen <=> 3-Methylxanthine + NAD+ + Formaldehyde + H2O
- ModelSEED rxn07753 (R07963): NADH + O2 + H+ + Theobromine = H2O + NAD + Formaldehyde + 3-Methylxanthine
- VMH TBRR: O2 + h + Nicotinamide adenine dinucleotide - reduced + 3,7-Dimethylxanthine => Water + Nicotinamide adenine dinucleotide + formaldehyde + 3-Methylxanthine
